Pathway: glycolysis
Organism: Methanococcus maripaludis (strain DSM 14266 / JCM 13030 / NBRC 101832 / S2 / LL)

Class: Carbohydrate degradation

Sub-pathway: D-glyceraldehyde 3-phosphate and glycerone phosphate from D-glucose
Step 2 of 4: Probable glucose-6-phosphate isomerase, gene pgi (MMP1295), UniProt Q6LXQ4, EC 5.3.1.9
  alpha-D-glucose 6-phosphate = beta-D-fructose 6-phosphate [RHEA:11816]
  Location: Cytoplasm
  Evidence for the pathway: by sequence model

Sub-pathway: pyruvate from D-glyceraldehyde 3-phosphate
Step 1 of 5: Glyceraldehyde-3-phosphate dehydrogenase, gene gap (MMP0325), UniProt Q6M0E6, EC 1.2.1.59
  D-glyceraldehyde 3-phosphate + phosphate + NADP(+) = (2R)-3-phospho-glyceroyl phosphate + NADPH + H(+) [RHEA:10296]
  D-glyceraldehyde 3-phosphate + phosphate + NAD(+) = (2R)-3-phospho-glyceroyl phosphate + NADH + H(+) [RHEA:10300]
  Location: Cytoplasm
  Evidence for the pathway: by sequence model
Step 2 of 5: Phosphoglycerate kinase, gene pgk (MMP1532), UniProt P62423, EC 2.7.2.3
  (2R)-3-phosphoglycerate + ATP = (2R)-3-phospho-glyceroyl phosphate + ADP [RHEA:14801]
  Location: Cytoplasm
  Evidence for the pathway: by sequence model
Step 3 of 5: 2,3-bisphosphoglycerate-independent phosphoglycerate mutase, gene apgM (MMP1439), UniProt Q6LXB3, EC 5.4.2.12
  (2R)-2-phosphoglycerate = (2R)-3-phosphoglycerate [RHEA:15901]
  Evidence for the pathway: by sequence model
Step 4 of 5: Enolase, gene eno (MMP0396), UniProt Q6M075, EC 4.2.1.11
  (2R)-2-phosphoglycerate = phosphoenolpyruvate + H2O [RHEA:10164]
  Cofactors: Mg(2+)
  Location: Cytoplasm. Secreted. Cell surface
  Function: Catalyzes the reversible conversion of 2-phosphoglycerate (2-PG) into phosphoenolpyruvate (PEP). It is essential for the degradation of carbohydrates via glycolysis.
  Evidence for the pathway: by sequence model
